Straboviridae homing endonuclease
KEGG ortholog K27659

[Functional classification]
KEGG Orthology (KO) > Not Included in Pathway or Brite > Unclassified: genetic information processing > Viral proteins
